pancratistatin
Homo sapiens, Comparative Toxicogenomics Database, MeSH C044997

Pancratistatin results in increased activity of protein:
- CASP3 (PMID 15726366)

Effects on cell and tissue processes:
- pancratistatin results in increased apoptotic process, in Jurkat Cells (PMID 15726366)
